4-(5-benzo(1,3)dioxol-5-yl-4-pyridin-2-yl-1H-imidazol-2-yl)benzamide (part 9 of 119)
Homo sapiens, Comparative Toxicogenomics Database, MeSH C459179

- [NOG protein co-treated with Panobinostat co-treated with dorsomorphin co-treated with 4-(5-benzo(1,3)dioxol-5-yl-4-pyridin-2-yl-1H-imidazol-2-yl)benzamide] results in increased expression of ATP6V0A4 mRNA (PMID 27188386)
- [NOG protein co-treated with Valproic Acid co-treated with dorsomorphin co-treated with 4-(5-benzo(1,3)dioxol-5-yl-4-pyridin-2-yl-1H-imidazol-2-yl)benzamide] results in increased expression of ATP6V0A4 mRNA (PMID 27188386)
- [NOG protein co-treated with Valproic Acid co-treated with dorsomorphin co-treated with 4-(5-benzo(1,3)dioxol-5-yl-4-pyridin-2-yl-1H-imidazol-2-yl)benzamide] results in increased expression of ATP6V0D1 mRNA (PMID 27188386)
- [NOG protein co-treated with Panobinostat co-treated with dorsomorphin co-treated with 4-(5-benzo(1,3)dioxol-5-yl-4-pyridin-2-yl-1H-imidazol-2-yl)benzamide] results in increased expression of ATP6V0D2 mRNA (PMID 27188386)
- [NOG protein co-treated with trichostatin A co-treated with dorsomorphin co-treated with 4-(5-benzo(1,3)dioxol-5-yl-4-pyridin-2-yl-1H-imidazol-2-yl)benzamide] results in increased expression of ATP6V0D2 mRNA (PMID 27188386)
- [NOG protein co-treated with Valproic Acid co-treated with dorsomorphin co-treated with 4-(5-benzo(1,3)dioxol-5-yl-4-pyridin-2-yl-1H-imidazol-2-yl)benzamide] results in increased expression of ATP6V0D2 mRNA (PMID 27188386)
- [NOG protein co-treated with Valproic Acid co-treated with dorsomorphin co-treated with 4-(5-benzo(1,3)dioxol-5-yl-4-pyridin-2-yl-1H-imidazol-2-yl)benzamide] results in increased expression of ATP6V0E2 mRNA (PMID 27188386)
- [LDN 193189 co-treated with 4-(5-benzo(1,3)dioxol-5-yl-4-pyridin-2-yl-1H-imidazol-2-yl)benzamide co-treated with FGF2 protein] results in decreased expression of ATP6V1C1 protein (PMID 37664457)
- [NOG protein co-treated with mercuric bromide co-treated with dorsomorphin co-treated with 4-(5-benzo(1,3)dioxol-5-yl-4-pyridin-2-yl-1H-imidazol-2-yl)benzamide] results in increased expression of ATP6V1C1 mRNA (PMID 27188386)
- [NOG protein co-treated with Valproic Acid co-treated with dorsomorphin co-treated with 4-(5-benzo(1,3)dioxol-5-yl-4-pyridin-2-yl-1H-imidazol-2-yl)benzamide] results in increased expression of ATP6V1C1 mRNA (PMID 27188386)
- [NOG protein co-treated with Valproic Acid co-treated with dorsomorphin co-treated with 4-(5-benzo(1,3)dioxol-5-yl-4-pyridin-2-yl-1H-imidazol-2-yl)benzamide] results in increased expression of ATP6V1C2 mRNA (PMID 27188386)
- [LDN 193189 co-treated with 4-(5-benzo(1,3)dioxol-5-yl-4-pyridin-2-yl-1H-imidazol-2-yl)benzamide co-treated with FGF2 protein] results in increased expression of ATP6V1H protein (PMID 37664457)
- [NOG protein co-treated with entinostat co-treated with dorsomorphin co-treated with 4-(5-benzo(1,3)dioxol-5-yl-4-pyridin-2-yl-1H-imidazol-2-yl)benzamide] results in decreased expression of ATP7A mRNA (PMID 27188386)
- [NOG protein co-treated with Phenylmercuric Acetate co-treated with dorsomorphin co-treated with 4-(5-benzo(1,3)dioxol-5-yl-4-pyridin-2-yl-1H-imidazol-2-yl)benzamide] results in increased expression of ATP7B mRNA (PMID 27188386)
- [LDN 193189 co-treated with 4-(5-benzo(1,3)dioxol-5-yl-4-pyridin-2-yl-1H-imidazol-2-yl)benzamide co-treated with FGF2 protein] results in decreased expression of ATP8 protein (PMID 37664457)
- [NOG protein co-treated with mercuric bromide co-treated with dorsomorphin co-treated with 4-(5-benzo(1,3)dioxol-5-yl-4-pyridin-2-yl-1H-imidazol-2-yl)benzamide] results in decreased expression of ATP8A1 mRNA (PMID 27188386)
- [NOG protein co-treated with p-Chloromercuribenzoic Acid co-treated with dorsomorphin co-treated with 4-(5-benzo(1,3)dioxol-5-yl-4-pyridin-2-yl-1H-imidazol-2-yl)benzamide] results in decreased expression of ATP8A1 mRNA (PMID 27188386)
- [NOG protein co-treated with Phenylmercuric Acetate co-treated with dorsomorphin co-treated with 4-(5-benzo(1,3)dioxol-5-yl-4-pyridin-2-yl-1H-imidazol-2-yl)benzamide] results in decreased expression of ATP8A1 mRNA (PMID 27188386)
- [NOG protein co-treated with belinostat co-treated with dorsomorphin co-treated with 4-(5-benzo(1,3)dioxol-5-yl-4-pyridin-2-yl-1H-imidazol-2-yl)benzamide] results in increased expression of ATP8B1 mRNA (PMID 27188386)
- [NOG protein co-treated with entinostat co-treated with dorsomorphin co-treated with 4-(5-benzo(1,3)dioxol-5-yl-4-pyridin-2-yl-1H-imidazol-2-yl)benzamide] results in increased expression of ATP8B1 mRNA (PMID 27188386)
- [NOG protein co-treated with mercuric bromide co-treated with dorsomorphin co-treated with 4-(5-benzo(1,3)dioxol-5-yl-4-pyridin-2-yl-1H-imidazol-2-yl)benzamide] results in increased expression of ATP8B1 mRNA (PMID 27188386)
- [NOG protein co-treated with Panobinostat co-treated with dorsomorphin co-treated with 4-(5-benzo(1,3)dioxol-5-yl-4-pyridin-2-yl-1H-imidazol-2-yl)benzamide] results in increased expression of ATP8B1 mRNA (PMID 27188386)
- [NOG protein co-treated with p-Chloromercuribenzoic Acid co-treated with dorsomorphin co-treated with 4-(5-benzo(1,3)dioxol-5-yl-4-pyridin-2-yl-1H-imidazol-2-yl)benzamide] results in increased expression of ATP8B1 mRNA (PMID 27188386)
- [NOG protein co-treated with Phenylmercuric Acetate co-treated with dorsomorphin co-treated with 4-(5-benzo(1,3)dioxol-5-yl-4-pyridin-2-yl-1H-imidazol-2-yl)benzamide] results in increased expression of ATP8B1 mRNA (PMID 27188386)
- [NOG protein co-treated with trichostatin A co-treated with dorsomorphin co-treated with 4-(5-benzo(1,3)dioxol-5-yl-4-pyridin-2-yl-1H-imidazol-2-yl)benzamide] results in increased expression of ATP8B1 mRNA (PMID 27188386)
- [NOG protein co-treated with Valproic Acid co-treated with dorsomorphin co-treated with 4-(5-benzo(1,3)dioxol-5-yl-4-pyridin-2-yl-1H-imidazol-2-yl)benzamide] results in increased expression of ATP8B1 mRNA (PMID 27188386)
- [NOG protein co-treated with Vorinostat co-treated with dorsomorphin co-treated with 4-(5-benzo(1,3)dioxol-5-yl-4-pyridin-2-yl-1H-imidazol-2-yl)benzamide] results in increased expression of ATP8B1 mRNA (PMID 27188386)
- [NOG protein co-treated with entinostat co-treated with dorsomorphin co-treated with 4-(5-benzo(1,3)dioxol-5-yl-4-pyridin-2-yl-1H-imidazol-2-yl)benzamide] results in increased expression of ATP8B3 mRNA (PMID 27188386)
- [NOG protein co-treated with Panobinostat co-treated with dorsomorphin co-treated with 4-(5-benzo(1,3)dioxol-5-yl-4-pyridin-2-yl-1H-imidazol-2-yl)benzamide] results in increased expression of ATP8B3 mRNA (PMID 27188386)
- [NOG protein co-treated with Valproic Acid co-treated with dorsomorphin co-treated with 4-(5-benzo(1,3)dioxol-5-yl-4-pyridin-2-yl-1H-imidazol-2-yl)benzamide] results in increased expression of ATP8B3 mRNA (PMID 27188386)
- [NOG protein co-treated with Vorinostat co-treated with dorsomorphin co-treated with 4-(5-benzo(1,3)dioxol-5-yl-4-pyridin-2-yl-1H-imidazol-2-yl)benzamide] results in decreased expression of ATP8B4 mRNA (PMID 27188386)
- [NOG protein co-treated with Panobinostat co-treated with dorsomorphin co-treated with 4-(5-benzo(1,3)dioxol-5-yl-4-pyridin-2-yl-1H-imidazol-2-yl)benzamide] results in decreased expression of ATP9A mRNA (PMID 27188386)
- [NOG protein co-treated with Phenylmercuric Acetate co-treated with dorsomorphin co-treated with 4-(5-benzo(1,3)dioxol-5-yl-4-pyridin-2-yl-1H-imidazol-2-yl)benzamide] results in decreased expression of ATP9A mRNA (PMID 27188386)
- [NOG protein co-treated with trichostatin A co-treated with dorsomorphin co-treated with 4-(5-benzo(1,3)dioxol-5-yl-4-pyridin-2-yl-1H-imidazol-2-yl)benzamide] results in decreased expression of ATP9A mRNA (PMID 27188386)
- [NOG protein co-treated with Valproic Acid co-treated with dorsomorphin co-treated with 4-(5-benzo(1,3)dioxol-5-yl-4-pyridin-2-yl-1H-imidazol-2-yl)benzamide] results in decreased expression of ATP9A mRNA (PMID 27188386)
- [NOG protein co-treated with Vorinostat co-treated with dorsomorphin co-treated with 4-(5-benzo(1,3)dioxol-5-yl-4-pyridin-2-yl-1H-imidazol-2-yl)benzamide] results in decreased expression of ATP9A mRNA (PMID 27188386)
- [NOG protein co-treated with Valproic Acid co-treated with dorsomorphin co-treated with 4-(5-benzo(1,3)dioxol-5-yl-4-pyridin-2-yl-1H-imidazol-2-yl)benzamide] results in increased expression of ATRNL1 mRNA (PMID 27188386)
- [NOG protein co-treated with trichostatin A co-treated with dorsomorphin co-treated with 4-(5-benzo(1,3)dioxol-5-yl-4-pyridin-2-yl-1H-imidazol-2-yl)benzamide] results in decreased expression of ATRX mRNA (PMID 27188386)
- [NOG protein co-treated with Phenylmercuric Acetate co-treated with dorsomorphin co-treated with 4-(5-benzo(1,3)dioxol-5-yl-4-pyridin-2-yl-1H-imidazol-2-yl)benzamide] results in increased expression of ATXN1 mRNA (PMID 27188386)
- [NOG protein co-treated with Valproic Acid co-treated with dorsomorphin co-treated with 4-(5-benzo(1,3)dioxol-5-yl-4-pyridin-2-yl-1H-imidazol-2-yl)benzamide] results in increased expression of ATXN1 mRNA (PMID 27188386)
- [LDN 193189 co-treated with 4-(5-benzo(1,3)dioxol-5-yl-4-pyridin-2-yl-1H-imidazol-2-yl)benzamide co-treated with FGF2 protein] results in increased expression of ATXN10 protein (PMID 37664457)
- [LDN 193189 co-treated with 4-(5-benzo(1,3)dioxol-5-yl-4-pyridin-2-yl-1H-imidazol-2-yl)benzamide co-treated with FGF2 protein] results in decreased expression of ATXN2L protein (PMID 37664457)
- [NOG protein co-treated with p-Chloromercuribenzoic Acid co-treated with dorsomorphin co-treated with 4-(5-benzo(1,3)dioxol-5-yl-4-pyridin-2-yl-1H-imidazol-2-yl)benzamide] results in increased expression of ATXN2L mRNA (PMID 27188386)
- [NOG protein co-treated with Phenylmercuric Acetate co-treated with dorsomorphin co-treated with 4-(5-benzo(1,3)dioxol-5-yl-4-pyridin-2-yl-1H-imidazol-2-yl)benzamide] results in decreased expression of ATXN3 mRNA (PMID 27188386)
- [NOG protein co-treated with Valproic Acid co-treated with dorsomorphin co-treated with 4-(5-benzo(1,3)dioxol-5-yl-4-pyridin-2-yl-1H-imidazol-2-yl)benzamide] results in decreased expression of ATXN3 mRNA (PMID 27188386)
- [NOG protein co-treated with trichostatin A co-treated with dorsomorphin co-treated with 4-(5-benzo(1,3)dioxol-5-yl-4-pyridin-2-yl-1H-imidazol-2-yl)benzamide] results in decreased expression of ATXN7 mRNA (PMID 27188386)
- [NOG protein co-treated with Valproic Acid co-treated with dorsomorphin co-treated with 4-(5-benzo(1,3)dioxol-5-yl-4-pyridin-2-yl-1H-imidazol-2-yl)benzamide] results in decreased expression of ATXN7 mRNA (PMID 27188386)
- [NOG protein co-treated with Vorinostat co-treated with dorsomorphin co-treated with 4-(5-benzo(1,3)dioxol-5-yl-4-pyridin-2-yl-1H-imidazol-2-yl)benzamide] results in increased expression of ATXN7L1 mRNA (PMID 27188386)
- [NOG protein co-treated with p-Chloromercuribenzoic Acid co-treated with dorsomorphin co-treated with 4-(5-benzo(1,3)dioxol-5-yl-4-pyridin-2-yl-1H-imidazol-2-yl)benzamide] results in decreased expression of AURKA mRNA (PMID 27188386)
- [NOG protein co-treated with Phenylmercuric Acetate co-treated with dorsomorphin co-treated with 4-(5-benzo(1,3)dioxol-5-yl-4-pyridin-2-yl-1H-imidazol-2-yl)benzamide] results in decreased expression of AURKA mRNA (PMID 27188386)
- [NOG protein co-treated with Phenylmercuric Acetate co-treated with dorsomorphin co-treated with 4-(5-benzo(1,3)dioxol-5-yl-4-pyridin-2-yl-1H-imidazol-2-yl)benzamide] results in decreased expression of AURKC mRNA (PMID 27188386)
- [NOG protein co-treated with Phenylmercuric Acetate co-treated with dorsomorphin co-treated with 4-(5-benzo(1,3)dioxol-5-yl-4-pyridin-2-yl-1H-imidazol-2-yl)benzamide] results in decreased expression of AUTS2 mRNA (PMID 27188386)
- [NOG protein co-treated with Panobinostat co-treated with dorsomorphin co-treated with 4-(5-benzo(1,3)dioxol-5-yl-4-pyridin-2-yl-1H-imidazol-2-yl)benzamide] results in increased expression of AXIN2 mRNA (PMID 27188386)
- [NOG protein co-treated with trichostatin A co-treated with dorsomorphin co-treated with 4-(5-benzo(1,3)dioxol-5-yl-4-pyridin-2-yl-1H-imidazol-2-yl)benzamide] results in increased expression of AXIN2 mRNA (PMID 27188386)
- [NOG protein co-treated with Vorinostat co-treated with dorsomorphin co-treated with 4-(5-benzo(1,3)dioxol-5-yl-4-pyridin-2-yl-1H-imidazol-2-yl)benzamide] results in increased expression of AXIN2 mRNA (PMID 27188386)
- [NOG protein co-treated with Valproic Acid co-treated with dorsomorphin co-treated with 4-(5-benzo(1,3)dioxol-5-yl-4-pyridin-2-yl-1H-imidazol-2-yl)benzamide] results in decreased expression of AXL mRNA (PMID 27188386)
- [NOG protein co-treated with Phenylmercuric Acetate co-treated with dorsomorphin co-treated with 4-(5-benzo(1,3)dioxol-5-yl-4-pyridin-2-yl-1H-imidazol-2-yl)benzamide] results in increased expression of B2M mRNA (PMID 27188386)
- [NOG protein co-treated with trichostatin A co-treated with dorsomorphin co-treated with 4-(5-benzo(1,3)dioxol-5-yl-4-pyridin-2-yl-1H-imidazol-2-yl)benzamide] results in increased expression of B2M mRNA (PMID 27188386)
- [NOG protein co-treated with Valproic Acid co-treated with dorsomorphin co-treated with 4-(5-benzo(1,3)dioxol-5-yl-4-pyridin-2-yl-1H-imidazol-2-yl)benzamide] results in increased expression of B2M mRNA (PMID 27188386)
- [NOG protein co-treated with entinostat co-treated with dorsomorphin co-treated with 4-(5-benzo(1,3)dioxol-5-yl-4-pyridin-2-yl-1H-imidazol-2-yl)benzamide] results in decreased expression of B3GALNT1 mRNA (PMID 27188386)
- [NOG protein co-treated with Phenylmercuric Acetate co-treated with dorsomorphin co-treated with 4-(5-benzo(1,3)dioxol-5-yl-4-pyridin-2-yl-1H-imidazol-2-yl)benzamide] results in increased expression of B3GALNT1 mRNA (PMID 27188386)
- [NOG protein co-treated with trichostatin A co-treated with dorsomorphin co-treated with 4-(5-benzo(1,3)dioxol-5-yl-4-pyridin-2-yl-1H-imidazol-2-yl)benzamide] results in decreased expression of B3GALNT1 mRNA (PMID 27188386)
- [NOG protein co-treated with entinostat co-treated with dorsomorphin co-treated with 4-(5-benzo(1,3)dioxol-5-yl-4-pyridin-2-yl-1H-imidazol-2-yl)benzamide] results in increased expression of B3GALT5-AS1 mRNA (PMID 27188386)
- [NOG protein co-treated with Phenylmercuric Acetate co-treated with dorsomorphin co-treated with 4-(5-benzo(1,3)dioxol-5-yl-4-pyridin-2-yl-1H-imidazol-2-yl)benzamide] results in decreased expression of B3GAT1 mRNA (PMID 27188386)
- [NOG protein co-treated with Phenylmercuric Acetate co-treated with dorsomorphin co-treated with 4-(5-benzo(1,3)dioxol-5-yl-4-pyridin-2-yl-1H-imidazol-2-yl)benzamide] results in decreased expression of B3GAT2 mRNA (PMID 27188386)
- [NOG protein co-treated with Valproic Acid co-treated with dorsomorphin co-treated with 4-(5-benzo(1,3)dioxol-5-yl-4-pyridin-2-yl-1H-imidazol-2-yl)benzamide] results in increased expression of B3GAT2 mRNA (PMID 27188386)
- [NOG protein co-treated with Phenylmercuric Acetate co-treated with dorsomorphin co-treated with 4-(5-benzo(1,3)dioxol-5-yl-4-pyridin-2-yl-1H-imidazol-2-yl)benzamide] results in decreased expression of B3GLCT mRNA (PMID 27188386)
- [NOG protein co-treated with trichostatin A co-treated with dorsomorphin co-treated with 4-(5-benzo(1,3)dioxol-5-yl-4-pyridin-2-yl-1H-imidazol-2-yl)benzamide] results in increased expression of B3GNT2 mRNA (PMID 27188386)
- [NOG protein co-treated with belinostat co-treated with dorsomorphin co-treated with 4-(5-benzo(1,3)dioxol-5-yl-4-pyridin-2-yl-1H-imidazol-2-yl)benzamide] results in decreased expression of B3GNT5 mRNA (PMID 27188386)
- [NOG protein co-treated with entinostat co-treated with dorsomorphin co-treated with 4-(5-benzo(1,3)dioxol-5-yl-4-pyridin-2-yl-1H-imidazol-2-yl)benzamide] results in decreased expression of B3GNT5 mRNA (PMID 27188386)
- [NOG protein co-treated with entinostat co-treated with dorsomorphin co-treated with 4-(5-benzo(1,3)dioxol-5-yl-4-pyridin-2-yl-1H-imidazol-2-yl)benzamide] results in increased expression of B3GNT7 mRNA (PMID 27188386)
- [NOG protein co-treated with Panobinostat co-treated with dorsomorphin co-treated with 4-(5-benzo(1,3)dioxol-5-yl-4-pyridin-2-yl-1H-imidazol-2-yl)benzamide] results in increased expression of B3GNT7 mRNA (PMID 27188386)
- [NOG protein co-treated with Valproic Acid co-treated with dorsomorphin co-treated with 4-(5-benzo(1,3)dioxol-5-yl-4-pyridin-2-yl-1H-imidazol-2-yl)benzamide] results in increased expression of B3GNT7 mRNA (PMID 27188386)
- [NOG protein co-treated with Valproic Acid co-treated with dorsomorphin co-treated with 4-(5-benzo(1,3)dioxol-5-yl-4-pyridin-2-yl-1H-imidazol-2-yl)benzamide] results in decreased expression of B3GNT8 mRNA (PMID 27188386)
- [NOG protein co-treated with Phenylmercuric Acetate co-treated with dorsomorphin co-treated with 4-(5-benzo(1,3)dioxol-5-yl-4-pyridin-2-yl-1H-imidazol-2-yl)benzamide] results in increased expression of B4GALT1 mRNA (PMID 27188386)
- [NOG protein co-treated with Valproic Acid co-treated with dorsomorphin co-treated with 4-(5-benzo(1,3)dioxol-5-yl-4-pyridin-2-yl-1H-imidazol-2-yl)benzamide] results in increased expression of B4GALT1 mRNA (PMID 27188386)
- [NOG protein co-treated with Phenylmercuric Acetate co-treated with dorsomorphin co-treated with 4-(5-benzo(1,3)dioxol-5-yl-4-pyridin-2-yl-1H-imidazol-2-yl)benzamide] results in decreased expression of B4GALT4 mRNA (PMID 27188386)
- [NOG protein co-treated with trichostatin A co-treated with dorsomorphin co-treated with 4-(5-benzo(1,3)dioxol-5-yl-4-pyridin-2-yl-1H-imidazol-2-yl)benzamide] results in decreased expression of B4GALT4 mRNA (PMID 27188386)
- [NOG protein co-treated with Valproic Acid co-treated with dorsomorphin co-treated with 4-(5-benzo(1,3)dioxol-5-yl-4-pyridin-2-yl-1H-imidazol-2-yl)benzamide] results in decreased expression of B4GALT4 mRNA (PMID 27188386)
- [NOG protein co-treated with mercuric bromide co-treated with dorsomorphin co-treated with 4-(5-benzo(1,3)dioxol-5-yl-4-pyridin-2-yl-1H-imidazol-2-yl)benzamide] results in decreased expression of B9D1 mRNA (PMID 27188386)
- [NOG protein co-treated with p-Chloromercuribenzoic Acid co-treated with dorsomorphin co-treated with 4-(5-benzo(1,3)dioxol-5-yl-4-pyridin-2-yl-1H-imidazol-2-yl)benzamide] results in decreased expression of B9D1 mRNA (PMID 27188386)
- [NOG protein co-treated with Phenylmercuric Acetate co-treated with dorsomorphin co-treated with 4-(5-benzo(1,3)dioxol-5-yl-4-pyridin-2-yl-1H-imidazol-2-yl)benzamide] results in decreased expression of B9D1 mRNA (PMID 27188386)
- [NOG protein co-treated with entinostat co-treated with dorsomorphin co-treated with 4-(5-benzo(1,3)dioxol-5-yl-4-pyridin-2-yl-1H-imidazol-2-yl)benzamide] results in decreased expression of BAALC mRNA (PMID 27188386)
- [NOG protein co-treated with trichostatin A co-treated with dorsomorphin co-treated with 4-(5-benzo(1,3)dioxol-5-yl-4-pyridin-2-yl-1H-imidazol-2-yl)benzamide] results in decreased expression of BAALC mRNA (PMID 27188386)
- [LDN 193189 co-treated with 4-(5-benzo(1,3)dioxol-5-yl-4-pyridin-2-yl-1H-imidazol-2-yl)benzamide co-treated with FGF2 protein] results in increased expression of BACC1 protein (PMID 37664457)
- [NOG protein co-treated with Valproic Acid co-treated with dorsomorphin co-treated with 4-(5-benzo(1,3)dioxol-5-yl-4-pyridin-2-yl-1H-imidazol-2-yl)benzamide] results in decreased expression of BACC1 mRNA (PMID 27188386)
- [NOG protein co-treated with entinostat co-treated with dorsomorphin co-treated with 4-(5-benzo(1,3)dioxol-5-yl-4-pyridin-2-yl-1H-imidazol-2-yl)benzamide] results in decreased expression of BACE1 mRNA (PMID 27188386)
- [NOG protein co-treated with Phenylmercuric Acetate co-treated with dorsomorphin co-treated with 4-(5-benzo(1,3)dioxol-5-yl-4-pyridin-2-yl-1H-imidazol-2-yl)benzamide] results in increased expression of BACE1 mRNA (PMID 27188386)
- [NOG protein co-treated with Valproic Acid co-treated with dorsomorphin co-treated with 4-(5-benzo(1,3)dioxol-5-yl-4-pyridin-2-yl-1H-imidazol-2-yl)benzamide] results in increased expression of BACE1 mRNA (PMID 27188386)
- [NOG protein co-treated with entinostat co-treated with dorsomorphin co-treated with 4-(5-benzo(1,3)dioxol-5-yl-4-pyridin-2-yl-1H-imidazol-2-yl)benzamide] results in increased expression of BACE2 mRNA (PMID 27188386)
- [NOG protein co-treated with Panobinostat co-treated with dorsomorphin co-treated with 4-(5-benzo(1,3)dioxol-5-yl-4-pyridin-2-yl-1H-imidazol-2-yl)benzamide] results in increased expression of BACE2 mRNA (PMID 27188386)
- [NOG protein co-treated with Phenylmercuric Acetate co-treated with dorsomorphin co-treated with 4-(5-benzo(1,3)dioxol-5-yl-4-pyridin-2-yl-1H-imidazol-2-yl)benzamide] results in increased expression of BACE2 mRNA (PMID 27188386)
- [NOG protein co-treated with trichostatin A co-treated with dorsomorphin co-treated with 4-(5-benzo(1,3)dioxol-5-yl-4-pyridin-2-yl-1H-imidazol-2-yl)benzamide] results in increased expression of BACE2 mRNA (PMID 27188386)
- [NOG protein co-treated with Valproic Acid co-treated with dorsomorphin co-treated with 4-(5-benzo(1,3)dioxol-5-yl-4-pyridin-2-yl-1H-imidazol-2-yl)benzamide] results in increased expression of BACE2 mRNA (PMID 27188386)
- [NOG protein co-treated with Valproic Acid co-treated with dorsomorphin co-treated with 4-(5-benzo(1,3)dioxol-5-yl-4-pyridin-2-yl-1H-imidazol-2-yl)benzamide] results in decreased expression of BACH2 mRNA (PMID 27188386)
- [NOG protein co-treated with belinostat co-treated with dorsomorphin co-treated with 4-(5-benzo(1,3)dioxol-5-yl-4-pyridin-2-yl-1H-imidazol-2-yl)benzamide] results in increased expression of BAG2 mRNA (PMID 27188386)
- [NOG protein co-treated with entinostat co-treated with dorsomorphin co-treated with 4-(5-benzo(1,3)dioxol-5-yl-4-pyridin-2-yl-1H-imidazol-2-yl)benzamide] results in increased expression of BAG2 mRNA (PMID 27188386)
- [NOG protein co-treated with mercuric bromide co-treated with dorsomorphin co-treated with 4-(5-benzo(1,3)dioxol-5-yl-4-pyridin-2-yl-1H-imidazol-2-yl)benzamide] results in increased expression of BAG2 mRNA (PMID 27188386)
- [NOG protein co-treated with methylmercuric chloride co-treated with dorsomorphin co-treated with 4-(5-benzo(1,3)dioxol-5-yl-4-pyridin-2-yl-1H-imidazol-2-yl)benzamide] results in increased expression of BAG2 mRNA (PMID 27188386)
- [NOG protein co-treated with Panobinostat co-treated with dorsomorphin co-treated with 4-(5-benzo(1,3)dioxol-5-yl-4-pyridin-2-yl-1H-imidazol-2-yl)benzamide] results in increased expression of BAG2 mRNA (PMID 27188386)
- [NOG protein co-treated with p-Chloromercuribenzoic Acid co-treated with dorsomorphin co-treated with 4-(5-benzo(1,3)dioxol-5-yl-4-pyridin-2-yl-1H-imidazol-2-yl)benzamide] results in increased expression of BAG2 mRNA (PMID 27188386)
- [NOG protein co-treated with Phenylmercuric Acetate co-treated with dorsomorphin co-treated with 4-(5-benzo(1,3)dioxol-5-yl-4-pyridin-2-yl-1H-imidazol-2-yl)benzamide] results in increased expression of BAG2 mRNA (PMID 27188386)
- [NOG protein co-treated with trichostatin A co-treated with dorsomorphin co-treated with 4-(5-benzo(1,3)dioxol-5-yl-4-pyridin-2-yl-1H-imidazol-2-yl)benzamide] results in increased expression of BAG2 mRNA (PMID 27188386)
- [NOG protein co-treated with Valproic Acid co-treated with dorsomorphin co-treated with 4-(5-benzo(1,3)dioxol-5-yl-4-pyridin-2-yl-1H-imidazol-2-yl)benzamide] results in increased expression of BAG2 mRNA (PMID 27188386)
- [NOG protein co-treated with Vorinostat co-treated with dorsomorphin co-treated with 4-(5-benzo(1,3)dioxol-5-yl-4-pyridin-2-yl-1H-imidazol-2-yl)benzamide] results in increased expression of BAG2 mRNA (PMID 27188386)
- [NOG protein co-treated with mercuric bromide co-treated with dorsomorphin co-treated with 4-(5-benzo(1,3)dioxol-5-yl-4-pyridin-2-yl-1H-imidazol-2-yl)benzamide] results in increased expression of BAG3 mRNA (PMID 27188386)
- [NOG protein co-treated with methylmercuric chloride co-treated with dorsomorphin co-treated with 4-(5-benzo(1,3)dioxol-5-yl-4-pyridin-2-yl-1H-imidazol-2-yl)benzamide] results in increased expression of BAG3 mRNA (PMID 27188386)
- [NOG protein co-treated with p-Chloromercuribenzoic Acid co-treated with dorsomorphin co-treated with 4-(5-benzo(1,3)dioxol-5-yl-4-pyridin-2-yl-1H-imidazol-2-yl)benzamide] results in increased expression of BAG3 mRNA (PMID 27188386)
- [NOG protein co-treated with Phenylmercuric Acetate co-treated with dorsomorphin co-treated with 4-(5-benzo(1,3)dioxol-5-yl-4-pyridin-2-yl-1H-imidazol-2-yl)benzamide] results in increased expression of BAG3 mRNA (PMID 27188386)
- [NOG protein co-treated with Valproic Acid co-treated with dorsomorphin co-treated with 4-(5-benzo(1,3)dioxol-5-yl-4-pyridin-2-yl-1H-imidazol-2-yl)benzamide] results in increased expression of BAG3 mRNA (PMID 27188386)
- [NOG protein co-treated with p-Chloromercuribenzoic Acid co-treated with dorsomorphin co-treated with 4-(5-benzo(1,3)dioxol-5-yl-4-pyridin-2-yl-1H-imidazol-2-yl)benzamide] results in decreased expression of BAG5 mRNA (PMID 27188386)
- [NOG protein co-treated with Phenylmercuric Acetate co-treated with dorsomorphin co-treated with 4-(5-benzo(1,3)dioxol-5-yl-4-pyridin-2-yl-1H-imidazol-2-yl)benzamide] results in decreased expression of BAG5 mRNA (PMID 27188386)
- [LDN 193189 co-treated with 4-(5-benzo(1,3)dioxol-5-yl-4-pyridin-2-yl-1H-imidazol-2-yl)benzamide co-treated with FGF2 protein] results in increased expression of BAIAP2 protein (PMID 37664457)
- [NOG protein co-treated with entinostat co-treated with dorsomorphin co-treated with 4-(5-benzo(1,3)dioxol-5-yl-4-pyridin-2-yl-1H-imidazol-2-yl)benzamide] results in decreased expression of BAIAP2-DT mRNA (PMID 27188386)
- [NOG protein co-treated with Phenylmercuric Acetate co-treated with dorsomorphin co-treated with 4-(5-benzo(1,3)dioxol-5-yl-4-pyridin-2-yl-1H-imidazol-2-yl)benzamide] results in decreased expression of BAIAP2-DT mRNA (PMID 27188386)
- [NOG protein co-treated with trichostatin A co-treated with dorsomorphin co-treated with 4-(5-benzo(1,3)dioxol-5-yl-4-pyridin-2-yl-1H-imidazol-2-yl)benzamide] results in decreased expression of BAIAP2-DT mRNA (PMID 27188386)
- [NOG protein co-treated with Valproic Acid co-treated with dorsomorphin co-treated with 4-(5-benzo(1,3)dioxol-5-yl-4-pyridin-2-yl-1H-imidazol-2-yl)benzamide] results in decreased expression of BAIAP2-DT mRNA (PMID 27188386)
- [NOG protein co-treated with Phenylmercuric Acetate co-treated with dorsomorphin co-treated with 4-(5-benzo(1,3)dioxol-5-yl-4-pyridin-2-yl-1H-imidazol-2-yl)benzamide] results in decreased expression of BAIAP2L1 mRNA (PMID 27188386)
- [NOG protein co-treated with belinostat co-treated with dorsomorphin co-treated with 4-(5-benzo(1,3)dioxol-5-yl-4-pyridin-2-yl-1H-imidazol-2-yl)benzamide] results in increased expression of BAMBI mRNA (PMID 27188386)
- [NOG protein co-treated with entinostat co-treated with dorsomorphin co-treated with 4-(5-benzo(1,3)dioxol-5-yl-4-pyridin-2-yl-1H-imidazol-2-yl)benzamide] results in increased expression of BAMBI mRNA (PMID 27188386)
- [NOG protein co-treated with mercuric bromide co-treated with dorsomorphin co-treated with 4-(5-benzo(1,3)dioxol-5-yl-4-pyridin-2-yl-1H-imidazol-2-yl)benzamide] results in increased expression of BAMBI mRNA (PMID 27188386)
- [NOG protein co-treated with Panobinostat co-treated with dorsomorphin co-treated with 4-(5-benzo(1,3)dioxol-5-yl-4-pyridin-2-yl-1H-imidazol-2-yl)benzamide] results in increased expression of BAMBI mRNA (PMID 27188386)
- [NOG protein co-treated with p-Chloromercuribenzoic Acid co-treated with dorsomorphin co-treated with 4-(5-benzo(1,3)dioxol-5-yl-4-pyridin-2-yl-1H-imidazol-2-yl)benzamide] results in increased expression of BAMBI mRNA (PMID 27188386)
- [NOG protein co-treated with Phenylmercuric Acetate co-treated with dorsomorphin co-treated with 4-(5-benzo(1,3)dioxol-5-yl-4-pyridin-2-yl-1H-imidazol-2-yl)benzamide] results in increased expression of BAMBI mRNA (PMID 27188386)
- [NOG protein co-treated with trichostatin A co-treated with dorsomorphin co-treated with 4-(5-benzo(1,3)dioxol-5-yl-4-pyridin-2-yl-1H-imidazol-2-yl)benzamide] results in increased expression of BAMBI mRNA (PMID 27188386)
- [NOG protein co-treated with Valproic Acid co-treated with dorsomorphin co-treated with 4-(5-benzo(1,3)dioxol-5-yl-4-pyridin-2-yl-1H-imidazol-2-yl)benzamide] results in increased expression of BAMBI mRNA (PMID 27188386)
- [NOG protein co-treated with Phenylmercuric Acetate co-treated with dorsomorphin co-treated with 4-(5-benzo(1,3)dioxol-5-yl-4-pyridin-2-yl-1H-imidazol-2-yl)benzamide] results in increased expression of BANK1 mRNA (PMID 27188386)
- [NOG protein co-treated with Valproic Acid co-treated with dorsomorphin co-treated with 4-(5-benzo(1,3)dioxol-5-yl-4-pyridin-2-yl-1H-imidazol-2-yl)benzamide] results in increased expression of BANK1 mRNA (PMID 27188386)
- [NOG protein co-treated with Valproic Acid co-treated with dorsomorphin co-treated with 4-(5-benzo(1,3)dioxol-5-yl-4-pyridin-2-yl-1H-imidazol-2-yl)benzamide] results in decreased expression of BARHL1 mRNA (PMID 27188386)
- [LDN 193189 co-treated with 4-(5-benzo(1,3)dioxol-5-yl-4-pyridin-2-yl-1H-imidazol-2-yl)benzamide co-treated with FGF2 protein] results in increased expression of BASP1 protein (PMID 37664457)
- [NOG protein co-treated with trichostatin A co-treated with dorsomorphin co-treated with 4-(5-benzo(1,3)dioxol-5-yl-4-pyridin-2-yl-1H-imidazol-2-yl)benzamide] results in decreased expression of BASP1 mRNA (PMID 27188386)
- [NOG protein co-treated with Valproic Acid co-treated with dorsomorphin co-treated with 4-(5-benzo(1,3)dioxol-5-yl-4-pyridin-2-yl-1H-imidazol-2-yl)benzamide] results in increased expression of BATF3 mRNA (PMID 27188386)
- [NOG protein co-treated with methylmercuric chloride co-treated with dorsomorphin co-treated with 4-(5-benzo(1,3)dioxol-5-yl-4-pyridin-2-yl-1H-imidazol-2-yl)benzamide] results in increased expression of BAX mRNA (PMID 27188386)
- [NOG protein co-treated with Phenylmercuric Acetate co-treated with dorsomorphin co-treated with 4-(5-benzo(1,3)dioxol-5-yl-4-pyridin-2-yl-1H-imidazol-2-yl)benzamide] results in increased expression of BAX mRNA (PMID 27188386)
